# RC3H1
Organism: Homo sapiens

Complexes listed under this subunit:
NUFIP2-Roquin1 complex: RC3H1, NUFIP2 [CORUM; PMID 29352114]
RC3H1 x2 [PDB; PDB:3x1o, PDB:4qil, PDB:4ulw, PDB:4qik, PDB:4ywq]